Pathway: bacteriochlorophyll biosynthesis
Organism: Rubrivivax gelatinosus (strain NBRC 100245 / IL144)

Class: Porphyrin-containing compound metabolism

Member: Chlorophyllide reductase subunit Z, gene bchZ (RGE_33680), UniProt Q9JPB9, EC 1.3.7.15
  3-deacetyl-3-vinylbacteriochlorophyllide a + 2 oxidized [2Fe-2S]-[ferredoxin] + ADP + phosphate = chlorophyllide a + 2 reduced [2Fe-2S]-[ferredoxin] + ATP + H2O + H(+) [RHEA:37051]
  bacteriochlorophyllide a + 2 oxidized [2Fe-2S]-[ferredoxin] + ADP + phosphate = 3-acetyl-3-devinylchlorophyllide a + 2 reduced [2Fe-2S]-[ferredoxin] + ATP + H2O + H(+) [RHEA:48944]
  3-deacetyl-3-(1-hydroxyethyl)bacteriochlorophyllide a + 2 oxidized [2Fe-2S]-[ferredoxin] + ADP + phosphate = 3-devinyl-3-(1-hydroxyethyl)chlorophyllide a + 2 reduced [2Fe-2S]-[ferredoxin] + ATP + H2O + H(+) [RHEA:48948]
